Olfr47 (MGI:MGI:1333821)
GO-CAM causal activity model. Organism: Mus musculus.

Annotated activities:
- Or2a57 acts causally upstream of or within G protein-coupled receptor signaling pathway [PMID 14611657]
- Or2a57 acts causally upstream of or within sensory perception of smell [PMID 14611657]
- Or2a57 has olfactory receptor activity [PMID 14611657]
Other statements:
- Or2a57 (located in membrane) [PMID 14611657]